Lipopolysaccharide biosynthesis in Coxiella burnetii (strain CbuK_Q154) (Coxiella burnetii (strain Q154))

Class: Bacterial outer membrane biogenesis

Member: 2-dehydro-3-deoxyphosphooctonate aldolase, gene kdsA (CbuK_0335), UniProt B6J4X2, EC 2.5.1.55
  D-arabinose 5-phosphate + phosphoenolpyruvate + H2O = 3-deoxy-alpha-D-manno-2-octulosonate-8-phosphate + phosphate [RHEA:14053]
  Location: Cytoplasm
  Evidence for the pathway: by sequence model
Member: 3-deoxy-manno-octulosonate cytidylyltransferase, gene kdsB (CbuK_1381), UniProt B6J8F8, EC 2.7.7.38
  3-deoxy-alpha-D-manno-oct-2-ulosonate + CTP = CMP-3-deoxy-beta-D-manno-octulosonate + diphosphate [RHEA:23448]
  Location: Cytoplasm
  Function: Activates KDO (a required 8-carbon sugar) for incorporation into bacterial lipopolysaccharide in Gram-negative bacteria.
  Evidence for the pathway: by sequence model
